Chorismate biosynthesis in Salmonella agona (strain SL483)

Class: Metabolic intermediate biosynthesis

Sub-pathway: chorismate from D-erythrose 4-phosphate and phosphoenolpyruvate
Step 2 of 7: 3-dehydroquinate synthase, gene aroB (SeAg_B3685), UniProt B5F8K0, EC 4.2.3.4
  7-phospho-2-dehydro-3-deoxy-D-arabino-heptonate = 3-dehydroquinate + phosphate [RHEA:21968]
  Cofactors: Co(2+), Zn(2+), NAD(+)
  Location: Cytoplasm
  Evidence for the pathway: by sequence model
Step 3 of 7: 3-dehydroquinate dehydratase, gene aroD (SeAg_B1814), UniProt B5F7D7, EC 4.2.1.10
  3-dehydroquinate = 3-dehydroshikimate + H2O [RHEA:21096]
  Evidence for the pathway: by sequence model
Step 4 of 7: Quinate/shikimate dehydrogenase, gene ydiB (SeAg_B1813), UniProt B5F7D6, EC 1.1.1.282
  L-quinate + NAD(+) = 3-dehydroquinate + NADH + H(+) [RHEA:22364]
  L-quinate + NADP(+) = 3-dehydroquinate + NADPH + H(+) [RHEA:18425]
  shikimate + NADP(+) = 3-dehydroshikimate + NADPH + H(+) [RHEA:17737]
  shikimate + NAD(+) = 3-dehydroshikimate + NADH + H(+) [RHEA:17741]
  Evidence for the pathway: by sequence model
Step 5 of 7: Shikimate kinase 1, gene aroK (SeAg_B3686), UniProt B5F8K1, EC 2.7.1.71
  shikimate + ATP = 3-phosphoshikimate + ADP + H(+) [RHEA:13121]
  Cofactors: Mg(2+)
  Location: Cytoplasm
  Function: Catalyzes the specific phosphorylation of the 3-hydroxyl group of shikimic acid using ATP as a cosubstrate.
  Evidence for the pathway: by sequence model
Step 5 of 7: Shikimate kinase 2, gene aroL (SeAg_B0425), UniProt B5EWS0, EC 2.7.1.71
  shikimate + ATP = 3-phosphoshikimate + ADP + H(+) [RHEA:13121]
  Cofactors: Mg(2+)
  Location: Cytoplasm
  Evidence for the pathway: by sequence model
Step 6 of 7: 3-phosphoshikimate 1-carboxyvinyltransferase, gene aroA (SeAg_B0983), UniProt B5F161, EC 2.5.1.19
  3-phosphoshikimate + phosphoenolpyruvate => 5-O-(1-carboxyvinyl)-3-phosphoshikimate + phosphate [RHEA:21256]
  Location: Cytoplasm
  Evidence for the pathway: by sequence model
Step 7 of 7: Chorismate synthase, gene aroC (SeAg_B2524), UniProt B5EZR6, EC 4.2.3.5
  5-O-(1-carboxyvinyl)-3-phosphoshikimate = chorismate + phosphate [RHEA:21020]
  Cofactors: FMNH2
  Function: Catalyzes the anti-1,4-elimination of the C-3 phosphate and the C-6 proR hydrogen from 5-enolpyruvylshikimate-3-phosphate (EPSP) to yield chorismate, which is the branch point compound that serves as the starting substrate for the three terminal pathways of aromatic amino acid biosynthesis. This reaction introduces a second double bond into the aromatic ring system.
  Evidence for the pathway: by sequence model
